Curated chemical-gene interactions, Comparative Toxicogenomics Database
Organism: Homo sapiens

Interactions in context:
- CYP2E1 protein affects the metabolism of and results in increased activity of the compound (PMID 11600130)

Compound: methylethylnitrosamine (MeSH C017510)
